AmpE (ampE, PA4521); also called ampE

Organism: Pseudomonas aeruginosa PAO1
Location: Cytoplasmic Membrane
General function: response to antibiotic, response to stimulus

Gene Ontology:
Process: response to antibiotic; response to stimulus